import in Arabidopsis thaliana
Subsystem of OptFlux repository model Arabidopsis_core_model, a genome-scale metabolic model of Arabidopsis thaliana. It holds 8 reactions.

reaction | equation | compartment | EC | gene rule | PMID
Im_Pi: Import Pi | 3 Adenosine triphosphate [cytosol] + 3 H2O, water [cytosol] → 2 H+, proton [chloroplast] + Orthophosphate [chloroplast] + 3 Adenosine diphosphate [cytosol] + 3 Orthophosphate [cytosol] | several | - | - | -
Im_NO3: Import NO3 | 2 Adenosine triphosphate + 2 H2O, water → 2 Adenosine diphosphate + 2 H+, proton + 2 Orthophosphate + Nitrate | cytosol | - | - | -
Im_SO4: Import SO4 | 3 Adenosine triphosphate + 3 H2O, water → 3 Adenosine diphosphate + 3 H+, proton + 3 Orthophosphate + Sulfate | cytosol | - | - | -
Boundary reactions, chloroplast, enters the system: Photon.
Boundary reactions, cytosol, enters the system: CO2, carbon dioxide; H2O, water; Ammonia; Hydrogen sulfide.